CIDEC: innate immunity interactions
Curated in InnateDB. Organism: Homo sapiens.

- CIDEC interacts with CREB1 (physical association; CIDEC dna). chromatin immunoprecipitation array, lymphocyte, chronic myeloid leukemia cell line, PMID 18160048